Organism: Saccharopolyspora erythraea (strain ATCC 11635 / DSM 40517 / JCM 4748 / NBRC 13426 / NCIMB 8594 / NRRL 2338)

Sub-pathway: AMP from IMP
Step 1 of 2: Adenylosuccinate synthetase, gene purA (SACE_7173), UniProt A4FQK6, EC 6.3.4.4
  IMP + L-aspartate + GTP = N(6)-(1,2-dicarboxyethyl)-AMP + GDP + phosphate + 2 H(+) [RHEA:15753]
  Cofactors: Mg(2+)
  Location: Cytoplasm
  Function: Plays an important role in the de novo pathway of purine nucleotide biosynthesis. Catalyzes the first committed step in the biosynthesis of AMP from IMP.
  Evidence for the pathway: by sequence model

Pathway: AMP biosynthesis via de novo pathway (purine metabolism) in Saccharopolyspora erythraea (strain ATCC 11635 / DSM 40517 / JCM 4748 / NBRC 13426 / NCIMB 8594 / NRRL 2338).
